Target: MRPS26
Organism: Homo sapiens
Identifier: Q9BYN8
Protein name: Small ribosomal subunit protein mS26

Regulation collected from pathway and interaction resources:
- Binding partners, no direction known: PPP2CA [HPRD, SPIKE; PMID 16169070]

Intercellular roles and location: intracellular